RHEA:31083: N-acetyl-D-muramoyl-L-alanine + H2O = N-acetyl-D-muramate + L-alanine

Left side:
- N-acetyl-D-muramoyl-L-alanine [N-acetyl-D-muramoyl-L-alaninate]: CHEBI:83941; formula C14H23N2O9, charge -1; SMILES CC(=O)N[C@H]1C(O)O[C@H](CO)[C@@H](O)[C@@H]1O[C@H](C)C(=O)N[C@@H](C)C(=O)[O-]
- H2O [water]: CHEBI:15377; formula H2O, charge 0; SMILES O
Right side:
- N-acetyl-D-muramate [2-acetamido-3-O-[(1R)-1-carboxylatoethyl]-2-deoxy-D-glucopyranose]: CHEBI:28881; formula C11H18NO8, charge -1; SMILES CC(=O)N[C@H]1C(O)O[C@H](CO)[C@@H](O)[C@@H]1O[C@H](C)C(=O)[O-]
- L-alanine [L-alanine zwitterion]: CHEBI:57972; formula C3H7NO2, charge 0; SMILES C[C@H]([NH3+])C(=O)[O-]
Reaction SMILES (left to right): CC(=O)N[C@H]1C(O)O[C@H](CO)[C@@H](O)[C@@H]1O[C@H](C)C(=O)N[C@@H](C)C(=O)[O-].[H]O[H]>>CC(=O)N[C@H]1C(O)O[C@H](CO)[C@@H](O)[C@@H]1O[C@H](C)C(=O)[O-].C[C@H]([NH3+])C(=O)[O-]
Status: approved, chemically balanced.
Cross-references: KEGG R04112; MetaCyc RXN-14267
